Ndufa11 (MGI:MGI:1917125)
GO-CAM causal activity model. Organism: Mus musculus.

Annotated activities:
- Ndufa11 has no recorded molecular function [GO_REF:0000015]
Other statements:
- Ndufa11 (located in mitochondrion (part of brain)) [PMID 14651853]
- Ndufa11 (located in mitochondrion (part of heart)) [PMID 14651853]
- Ndufa11 (located in mitochondrion (part of liver)) [PMID 14651853]
- Ndufa11 (located in mitochondrion (part of metanephros)) [PMID 14651853]
- Ndufa11 (located in mitochondrion) [PMID 18614015]